unnamed indole diterpenoids biosynthetic gene cluster (FunBGCs FBGC00792)

Organism: Aspergillus tubingensis CBS 134.48

Genes, in cluster order
- atS5M (ASPTUDRAFT_173097; OJI82696.1): FAD-dependent monooxygenase AtS5M
- atS5B1 (ASPTUDRAFT_43996; OJI82697.1): terpene cyclase AtS5B1
- atS5C (ASPTUDRAFT_686361; OJI82698.1): prenyltransferase AtS5C
- atS5-P450 (ASPTUDRAFT_173105; OJI82699.1): cytochrome P450 monooxygenase AtS5-P450

References: PMID 26469304